Characterised fungal biosynthetic genes: beticolin 1 (FunBGCs)

Organism: Cercospora sp. JNU001

Genes, in cluster order
- BTG1 (WAU16877.1; 667 aa, +): transcription factor BTG1

References: PMID 35862137